EC 1.11.1.7: peroxidase (BRENDA) (part 8 of 10)
Reaction: 2 phenolic donor +

Protein in Gelatoporia subvermispora: A0A2I7M8T7 [Lin 2018]
Natural substrates and products in Gelatoporia subvermispora: 2 Mn(II) + 2 H+ + H2O2 -> 2 Mn(III) + 2 H2O [Lin 2018]
Substrates and products in Gelatoporia subvermispora: 2,6-dimethoxyphenol + 2 H+ + H2O2 -> oxidized 2,6-dimethoxyphenol + 2 H2O (Mn2+ is absolutely required for the activity) [Lin 2018]
Cofactors in Gelatoporia subvermispora: heme b [Lin 2018]
Metals and ions in Gelatoporia subvermispora: Ca2+ (required, 2 Ca2+ per subunit) [Lin 2018]; Fe2+ (in the heme group) [Lin 2018]; Mn2+ (absolutely required for activity) [Lin 2018]
KM in Gelatoporia subvermispora: the activity of MnP124076 toward Mn2+ is too low to obtain reliable kinetic parameters [Lin 2018]
Function in Gelatoporia subvermispora: evolution (MnP124076 is the only short MnP found in Ceriporiopsis subvermispora, MnP157986 is an extralong MnP and has the longest amino acid sequence. MnP50297 and MnP117436 are an extralong MnP and a long MnP, respectively, and they are the most abundantly produced MnPs in each subfamily by Ceriporiopsis subvermispora grown in aspen wood-containing medium) [Lin 2018]
Variants in Gelatoporia subvermispora: four MnPs from three MnP 88 subfamilies (extralong, long, and short MnPs) in Ceriporiopsis subvermispora are selected as model proteins for developing a universal method for MnP production, overview [Lin 2018]
pH optimum in Gelatoporia subvermispora: 3.5 (substrate 2,6-dimethoxyphenol) [Lin 2018]; 5 (substrate Mn(II)) [Lin 2018]
Temperature optimum in Gelatoporia subvermispora: 25-30 °C (assay at) [Lin 2018]
Cloning in Gelatoporia subvermispora: gene MnP13, DNA and amino acid sequence determination and analysis, recombinant expression of His-tagged enzyme in Escherichia coli strain BL21(DE3) as soluble protein. Coexpression with disulfide bond isomerase C (DsbC) [Lin 2018]
Purification in Gelatoporia subvermispora: recombinant soluble His-tagged enzyme from Escherichia coli strain BL21(DE3) in presence of 1 mM CaCl2 by nickel affinity chromatography, dialysis, followed by anion exchange chromatography, ultrafiltration, and gel filtration. Heme incorporation into MnP after purification and removal of excess heme by high speed centrifugation at 50000 x g [Lin 2018]
Names used in Gelatoporia subvermispora: CmMnP [Lin 2018]; MnP124076 [Lin 2018]; MnP13 (gene name, UniProt) [Lin 2018]; cf. EC 1.11.1.13 [Lin 2018]; short PMnP [Lin 2018]

Protein in Bjerkandera adusta: studied in [Davila-Vazquez 2005]
Substrates and products in Bjerkandera adusta: 2,2'-methylene-bis[4-chlorophenol] + H2O2 -> 4-chlorophenol-2,2'-methylene-1,4-benzoquinone + HCl [Davila-Vazquez 2005]; 3,5-dibromo-4-hydroxybenzonitrile + H2O2 -> ? + HBr (product: a dimer and a trimer are the main products) [Davila-Vazquez 2005]; pentachlorophenol + H2O2 -> 2,3,5,6-tetrachloro-1,4-benzoquinone + HCl [Davila-Vazquez 2005]
Inhibitors (-) in Bjerkandera adusta: Mn2+ (noncompetitive inhibition) [Davila-Vazquez 2005]
KM in Bjerkandera adusta: 0.019 mM for H2O2 (pH 4, oxidative dehalogenation of 3,5-dibromo-4-hydroxybenzonitrile) [Davila-Vazquez 2005]; 0.026 mM for H2O2 (pH 4, oxidative dehalogenation of pentachlorophenol) [Davila-Vazquez 2005]; 0.031 mM for 3,5-dibromo-4-hydroxybenzonitrile (pH 4.0) [Davila-Vazquez 2005]; 0.032 mM for Pentachlorophenol (pH 4.0) [Davila-Vazquez 2005]
kcat in Bjerkandera adusta: 3.2 s-1 for Pentachlorophenol (pH 4.0) [Davila-Vazquez 2005]; 6.8 s-1 for 3,5-dibromo-4-hydroxybenzonitrile (pH 4.0) [Davila-Vazquez 2005]
pH optimum in Bjerkandera adusta: 3.5 (oxidative dehalogenation of 2,2'-methylene-bis[4-chlorophenol] in the absence of Mn2+) [Davila-Vazquez 2005]; 4 (oxidative dehalogenation of pentachlorophenol and 3,5-dibromo-4-hydroxybenzonitrile in the absence of Mn2+) [Davila-Vazquez 2005]
pH range in Bjerkandera adusta: 2-6 (oxidative dehalogenation of 2,2'-methylene-bis[4-chlorophenol], approx. 2% of maximal activity at pH 2.5 and pH 6.0, respectively) [Davila-Vazquez 2005]; 2-6.5 (oxidative dehalogenation of pentachlorophenol, approx. 50% of maximal activity at pH 2.0 and pH 6.5 respectively) [Davila-Vazquez 2005]; 2.5-6 (oxidative dehalogenation of 3,5-dibromo-4-hydroxybenzonitrile, approx. 5% of maximal activity at pH 2.5 and pH 6.0, respectively) [Davila-Vazquez 2005]
Names used in Bjerkandera adusta: versatile peroxidase [Davila-Vazquez 2005]; VP [Davila-Vazquez 2005]

Protein in Catharanthus roseus: prx1 (Q0VYC8) (Madagascar periwinkle) [Costa 2008]; previously Vinca rosea [Cosio 2009]; prx1 (Q0VYC8) [Pandey 2016]
Natural substrates and products in Catharanthus roseus: class III peroxidases are involved in cell wall metabolism, lignification, wound healing, auxin catabolism, removal of H2O2, oxidation of toxic reductants, defence against pathogen or insect attack, as well as symbiosis and normal cell growth, and can generate highly reactive reactive oxygen species [Cosio 2009]
Substrates and products in Catharanthus roseus: guaiacol + H2O2 -> tetraguaiacol + H2O [Costa 2008]
Cofactors in Catharanthus roseus: heme [Cosio 2009]
Function in Catharanthus roseus: metabolism (the enzyme is involved in terpenoid indole alkaloid biosynthetic pathway) [Pandey 2016]
Expression in Catharanthus roseus: up-regulated (upregulated in plants inoculated with endophytes) [Pandey 2016]
Localisation in Catharanthus roseus: vacuole [Costa 2008, Pandey 2016]
Source tissue in Catharanthus roseus: leaf [Costa 2008, Cosio 2009]
Molecular weight in Catharanthus roseus: 33750 Da (estimated from amino acid sequence) [Costa 2008]
pI in Catharanthus roseus: 10.5 (isoelectric focusing) [Costa 2008]
Purification in Catharanthus roseus: ammonium sulfate precipitation and four chromatographic steps [Costa 2008]
Names used in Catharanthus roseus: Prx1 (major class III peroxidase with anhydrovinblastine synthase activity) [Costa 2008]; class III plant peroxidase [Cosio 2009]; Prx1 (isoform) [Cosio 2009]; Prx1 [Pandey 2016]; vacuolar class III peroxidase [Pandey 2016]

Protein in Ovis aries: studied in [Mazumdar 1996]
Natural substrates and products in Ovis aries: the system is proposed to operate in vivo for the efficient elimination of endogeneous H2O2 [Mazumdar 1996]
Substrates and products in Ovis aries: Br- + H2O2 -> ? [Mazumdar 1996]; I- + H2O2 -> ? [Mazumdar 1996]; SCN- + H2O2 -> OSCN- + H2O [Mazumdar 1996]
KM in Ovis aries: 0.43 mM for SCN- [Mazumdar 1996]; 0.66 mM for I- [Mazumdar 1996]; 1.8 mM for Br- [Mazumdar 1996]
Localisation in Ovis aries: soluble [Mazumdar 1996]
Source tissue in Ovis aries: gland (lacrimal) [Mazumdar 1996]
Post-translational modification in Ovis aries: glycoprotein (30% carbohydrate content) [Mazumdar 1996]
Subunits in Ovis aries: monomer (1 * 82000, SDS-PAGE) [Mazumdar 1996]
Molecular weight in Ovis aries: 75000 Da (sucrose density gradient cenntrifugation) [Mazumdar 1996]; 82000 Da (1 * 82000, SDS-PAGE) [Mazumdar 1996]
pH optimum in Ovis aries: 5 (oxidation of Br-) [Mazumdar 1996]; 5.3 (oxidation of SCN-) [Mazumdar 1996]; 5.5 (oxidation of I-) [Mazumdar 1996]

Protein in Pyrococcus furiosus: studied in [Weinberg 2004]
Substrates and products in Pyrococcus furiosus: rubredoxin + H2O2 -> ? + H2O [Weinberg 2004]
Metals and ions in Pyrococcus furiosus: Iron (3 iron atoms per subunit, native enzyme) [Weinberg 2004]; Zinc (2.5 zinc atoms and 0.5 iron atoms per subunit, recombinant enzyme from cells grown on M-Zn medium) [Weinberg 2004]
KM in Pyrococcus furiosus: 0.035 mM for H2O2 (85°C, pH 7.5) [Weinberg 2004]; 0.07 mM for rubredoxin (85°C, pH 7.5) [Weinberg 2004]
Specific activity in Pyrococcus furiosus: 36 µmol/min/mg (at 85°C and pH 7.5) [Weinberg 2004]
Subunits in Pyrococcus furiosus: dimer (2 * 19000, SDS-PAGE) [Weinberg 2004]; dimer (2 * 19377, mass spectroscopy) [Weinberg 2004]
Molecular weight in Pyrococcus furiosus: 19000 Da (2 * 19000, SDS-PAGE) [Weinberg 2004]; 19377 Da (2 * 19377, mass spectroscopy) [Weinberg 2004]; 36000 Da (gel filtration) [Weinberg 2004]
pH optimum in Pyrococcus furiosus: 7.8 [Weinberg 2004]
pH range in Pyrococcus furiosus: 6-10.5 (approx. 60% of maximal activity at pH 6.0 and pH 8.0, approx. 30% of maximal activity at pH 9.5, almost no activity at pH 10.5) [Weinberg 2004]
Cloning in Pyrococcus furiosus: expression in Escherichia coli [Weinberg 2004]
Purification in Pyrococcus furiosus: native and recombinant enzyme [Weinberg 2004]
Names used in Pyrococcus furiosus: rubrerythrin [Weinberg 2004]

Protein in Mus musculus: studied in [Cheng 2008]
Substrates and products in Mus musculus: 3,3',5,5'-tetramethylbenzidine + H2O2 -> ? [Cheng 2008]; luminol + H2O2 -> ? [Cheng 2008]
Cofactors in Mus musculus: heme [Cheng 2008]
Source tissue in Mus musculus: colon [Cheng 2008]; embryo [Cheng 2008]; kidney (fetal kidney) [Cheng 2008]; liver [Cheng 2008]; lung [Cheng 2008]; pancreas [Cheng 2008]; placenta [Cheng 2008]; small intestine [Cheng 2008]; spleen [Cheng 2008]; testis [Cheng 2008]; thyroid gland [Cheng 2008]
Names used in Mus musculus: vascular peroxidase 1 [Cheng 2008]; VPO1 [Cheng 2008]

Protein in Camellia sinensis: basic isoenzyme [Kvaratskhelia 1997]
Substrates and products in Camellia sinensis: ascorbate + H2O2 -> dehydroascorbate + H2O [Kvaratskhelia 1997]; guaiacol + H2O2 -> tetraguaiacol + H2O [Kvaratskhelia 1997]; pyrogallol + H2O2 -> purpurogallin + H2O [Kvaratskhelia 1997]
Cofactors in Camellia sinensis: heme [Kvaratskhelia 1997]
Metals and ions in Camellia sinensis: Fe [Kvaratskhelia 1997]
Inhibitors (-) in Camellia sinensis: NaCN [Kvaratskhelia 1997]; NaN3 [Kvaratskhelia 1997]
KM in Camellia sinensis: 0.19 mM for H2O2 [Kvaratskhelia 1997]; 0.47 mM for ascorbate [Kvaratskhelia 1997]
Specific activity in Camellia sinensis: 151 µmol/min/mg (with ascorbate) [Kvaratskhelia 1997]
Source tissue in Camellia sinensis: leaf [Kvaratskhelia 1997]
Subunits in Camellia sinensis: monomer (1 * 34660, apoenzyme, ESI-MS) [Kvaratskhelia 1997]
Molecular weight in Camellia sinensis: 34500 Da (gel filtration) [Kvaratskhelia 1997]; 34660 Da (1 * 34660, apoenzyme, ESI-MS) [Kvaratskhelia 1997]
pH optimum in Camellia sinensis: 4.5-5 [Kvaratskhelia 1997]

Protein in Elaeis guineensis: studied in [Rodriguez 2002]
Substrates and products in Elaeis guineensis: reduced 2,2'-azino-bis-(3-ethylbenzthiazole-6-sulfonic acid) + H2O2 -> oxidized 2,2'-azino-bis-(3-ethylbenzthiazole-6-sulfonic acid) + H2O [Rodriguez 2002]
Source tissue in Elaeis guineensis: leaf [Rodriguez 2002]
Post-translational modification in Elaeis guineensis: glycoprotein [Rodriguez 2002]
Subunits in Elaeis guineensis: x * 57000, SDS-PAGE [Rodriguez 2002]
Molecular weight in Elaeis guineensis: 57000 Da (x * 57000, SDS-PAGE) [Rodriguez 2002]
pI in Elaeis guineensis: 3.8 [Rodriguez 2002]
pH stability in Elaeis guineensis: 1-2 (20% loss of activity after 30 min at 25°C) [Rodriguez 2002]; 2 (20% loss of activity after 30 min at 25°C) [Rodriguez 2002]; 7 (no loss of activity) [Rodriguez 2002]
Thermal stability in Elaeis guineensis: 65.2 °C (approx. 50% loss of activity after 20 min, complete loss of activity after 90 min) [Rodriguez 2002]; 66.5 °C (approx. 50% loss of activity after 15 min, complete loss of activity after 70 min) [Rodriguez 2002]; 68 °C (approx. 50% loss of activity after 10 min, complete loss of activity after 30 min) [Rodriguez 2002]; 71 °C (approx. 50% loss of activity after 3 min, complete loss of activity after 10 min) [Rodriguez 2002]
Purification in Elaeis guineensis: Phenyl-sepharose, Sephacryl S200, DEAE-cellulose [Rodriguez 2002]
Names used in Elaeis guineensis: AOPTP [Rodriguez 2002]

Protein in Glycine max: studied in [Kamal 2003]; Ep (O22443) [Kamal 2008]
Substrates and products in Glycine max: reduced 2,2'-azino-bis-(3-ethylbenzthiazole-6-sulfonic acid) + H2O2 -> oxidized 2,2'-azino-bis-(3-ethylbenzthiazole-6-sulfonic acid) + H2O [Kamal 2003]; guaiacol + H2O2 -> tetraguaiacol + H2O [Kamal 2008]
KM in Glycine max: 0.045 mM for 2,2'-azino-bis-(3-ethylbenzthiazole-6-sulfonic acid) (25°C, pH 5.0) [Kamal 2003]; 0.17 mM for 2,2'-azino-bis-(3-ethylbenzthiazole-6-sulfonic acid) (25°C, pH 6.8) [Kamal 2003]
kcat in Glycine max: 1230 s-1 for 2,2'-azino-bis-(3-ethylbenzthiazole-6-sulfonic acid) (25°C, pH 6.8) [Kamal 2003]; 2663 s-1 for 2,2'-azino-bis-(3-ethylbenzthiazole-6-sulfonic acid) (25°C, pH 5.0) [Kamal 2003]
Specific activity in Glycine max: 2110 µmol/min/mg (pH 6.8) [Kamal 2003]; 4565 µmol/min/mg (pH 5.0) [Kamal 2003]
Source tissue in Glycine max: seed (seed coat) [Kamal 2003]
pH optimum in Glycine max: 5.5 [Kamal 2003]
pH range in Glycine max: 4-8 (approx. 50% of maximal activity at pH 4.5 and pH 6.5, respectively) [Kamal 2003]
Organic solvents in Glycine max: guanidine-HCl (unfolding at 7.6 M) [Kamal 2008]; urea (resistant to unfolding by urea) [Kamal 2008]
Names used in Glycine max: SBP [Kamal 2003, Kamal 2008]

Protein in Cicer arietinum: cultivar Balksar 2000 [Bhatti 2006]
Substrates and products in Cicer arietinum: guaiacol + H2O2 -> tetraguaiacol + H2O [Bhatti 2006]
Inhibitors (-) in Cicer arietinum: Al3+ (1 mM, slight inhibition) [Bhatti 2006]; Co2+ (1 mM, slight inhibition) [Bhatti 2006]; Hg2+ (1 mM, slight inhibition) [Bhatti 2006]; Mn2+ (1 mM, slight inhibition) [Bhatti 2006]; Zn2+ (1 mM, slight inhibition) [Bhatti 2006]
Specific activity in Cicer arietinum: 2045 µmol/min/mg [Bhatti 2006]
Source tissue in Cicer arietinum: pod [Bhatti 2006]
pH optimum in Cicer arietinum: 5.5 [Bhatti 2006]
pH range in Cicer arietinum: 3-8 (pH 3: about 60% of maximal activity, pH 8: about 40% of maximal activity) [Bhatti 2006]
Temperature optimum in Cicer arietinum: 45 °C [Bhatti 2006]
Temperature range in Cicer arietinum: 20-60 °C (20°C: about 50% of maximal activity, 60°C: about 55% of maximal activity) [Bhatti 2006]
Thermal stability in Cicer arietinum: 45 °C (half-life: 173.2 min) [Bhatti 2006]; 65 °C (half-life: 15.75 min) [Bhatti 2006]; 68 °C (mid-point inactivation temperature) [Bhatti 2006]

Protein in Oryza sativa: studied in [Cosio 2009, Violante-Mota 2010]
Natural substrates and products in Oryza sativa: class III peroxidases are involved in cell wall metabolism, lignification, wound healing, auxin catabolism, removal of H2O2, oxidation of toxic reductants, defence against pathogen or insect attack, as well as symbiosis and normal cell growth, and can generate highly reactive reactive oxygen species [Cosio 2009]; hemoglobin 1 does not function in vivo as a peroxidase [Violante-Mota 2010]
Substrates and products in Oryza sativa: guaiacol + H2O2 -> tetraguaiacol + H2O [Violante-Mota 2010]
Cofactors in Oryza sativa: heme [Cosio 2009]
KM in Oryza sativa: 23.3 mM for H2O2 (at pH 6.0) [Violante-Mota 2010]
kcat in Oryza sativa: 6.13 s-1 for H2O2 (at pH 6.0) [Violante-Mota 2010]
Molecular weight in Oryza sativa: 27000 Da (SDS-PAGE) [Violante-Mota 2010]
Cloning in Oryza sativa: expressed in Escherichia coli BL18 cells [Violante-Mota 2010]
Names used in Oryza sativa: class III plant peroxidase [Cosio 2009]; POC1 [Cosio 2009]; Prx114 [Cosio 2009]; Hb1 [Violante-Mota 2010]; hemoglobin 1 [Violante-Mota 2010]; hexacoordinate (class 1) non-symbiotic hemoglobin [Violante-Mota 2010]; nsHb-1 [Violante-Mota 2010]

Protein in Boucerosia umbellata: studied in [Achar 2017]
Substrates and products in Boucerosia umbellata: 2 guaiacol + H2O2 -> 3,3'-dimethoxy-4,4'-biphenylquinone + H2O [Achar 2017]; 4-nitrophenol + H2O2 -> ? + H2O [Achar 2017]; aniline blue + H2O2 -> ? + H2O [Achar 2017]; no substrate: Congo red [Achar 2017]; phenol + H2O2 -> ? + H2O [Achar 2017]; Reactive Black 5 + H2O2 -> ? + H2O [Achar 2017]; reactive blue 19 + H2O2 -> ? + H2O [Achar 2017]; veratryl alcohol + H2O2 -> ? + H2O [Achar 2017]
KM in Boucerosia umbellata: 0.00063 mM for guaiacol (pH 7.0, 25°C) [Achar 2017]
Specific activity in Boucerosia umbellata: 250 µmol/min/mg (substrate guaiacol, pH 7.0, 25°C) [Achar 2017]
Post-translational modification in Boucerosia umbellata: no glycoprotein [Achar 2017]
Subunits in Boucerosia umbellata: x * 42000, SDS-PAGE [Achar 2017]
pH optimum in Boucerosia umbellata: 6.2 [Achar 2017]
Temperature optimum in Boucerosia umbellata: 45 °C [Achar 2017]
Application in Boucerosia umbellata: degradation (enzyme can decolorize dyes, such as Aniline Blue, Reactive Black 5, and Reactive Blue 19 but not Congo Red) [Achar 2017]

Protein in Neisseria gonorrhoeae: NGO_0994 (Q5F809) [Nobrega 2017]
Substrates and products in Neisseria gonorrhoeae: 2,2'-azinobis(3-ethylbenzthiazoline-6-sulfonic acid) + H2O2 -> ? + H2O [Nobrega 2017]; the rate-limiting step in the catalytic cycle is the electron transfer between the two hemes [Nobrega 2017]
Cofactors in Neisseria gonorrhoeae: heme (holo-form binds two c-type hemes covalently bound to the polypeptide chain, a high-potential E heme and a low-potential P heme, with redox potentials of (+310 mV) and (-190 mV/-300 mV), respectively in the presence of calcium ions, at pH 7.5. A calcium dependent reductive activation mechanism is present, in which P heme is bis-His coordinated low-spin in the fully oxidized state of the enzyme, and becomes penta-coordinated high-spin upon reduction of E heme in the presence of calcium ions. The rate-limiting step in the catalytic cycle is the electron transfer between the two hemes) [Nobrega 2017]
Metals and ions in Neisseria gonorrhoeae: Ca2+ (presence of Ca2+ induces dimerization and an endothermic transition, with a Tm of 46.9°C) [Nobrega 2017]
KM in Neisseria gonorrhoeae: 0.004 mM for H2O2 (pH 7.0, 25°C) [Nobrega 2017]
Localisation in Neisseria gonorrhoeae: periplasm [Nobrega 2017]
Subunits in Neisseria gonorrhoeae: dimer (2 * 38780, calculated for recombinant protein. The as-isolated BCCP is a monomer that does not show a tendency to dimerize at high ionic strength. In presence of Ca2+, dimerization takes place) [Nobrega 2017]; monomer (1 * 38780, calculated for recombinant protein. The as-isolated BCCP is a monomer that does not show a tendency to dimerize at high ionic strength. In presence of Ca2+, dimerization takes place) [Nobrega 2017]
Molecular weight in Neisseria gonorrhoeae: 42000 Da (gel filtration) [Nobrega 2017]; 68000 Da (gel filtration, presence of Ca2+) [Nobrega 2017]
pH optimum in Neisseria gonorrhoeae: 7 [Nobrega 2017]
Temperature optimum in Neisseria gonorrhoeae: 37 °C [Nobrega 2017]
Cloning in Neisseria gonorrhoeae: expression in Escherichia coli, regions encoding the signal peptide and H8 epitope segments in the N-terminus of the protein are excluded [Nobrega 2017]
Names used in Neisseria gonorrhoeae: BCcP [Nobrega 2017]; NGO_0994 [Nobrega 2017]

Protein in Aggregatibacter actinomycetemcomitans: qpo (A2A1C5) [Takashima 2008, Abe 2017]
Reaction and mechanism in Aggregatibacter actinomycetemcomitans: 2 phenolic donor + H2O2 = 2 phenoxyl radical of the donor + 2 H2O (Ping Pong Bi Bi mechanism´) [Abe 2017]
Substrates and products in Aggregatibacter actinomycetemcomitans: QPO catalyzes the reduction of H2O2 but not tert-butyl hydroperoxide and cumene hydroperoxide [Takashima 2008]; ubiquinol-1 + H2O2 -> ? + H2O [Takashima 2008]; in the reaction sequence, the first substrate (quinol) combines with the enzyme to form a substituted enzyme intermediate, with the concomitant release of the first product. The second substrate, H2O2, then interacts with the substituted enzyme intermediate to form the second product, thereby regenerating the native enzyme [Abe 2017]; ubiquinol-1 + H2O2 -> ubiquinone-1 + H2O [Abe 2017]
Inhibitors (-) in Aggregatibacter actinomycetemcomitans: H2O2 (inactivation by H2O2 is expressed by pseudofirst order kinetics and is an irreversible process) [Abe 2017]; ubiquinone-1 (product inhibition, mixed-type) [Abe 2017]
KM in Aggregatibacter actinomycetemcomitans: 0.039 mM for H2O2 (pH 7.5, temperature not specified in the publication) [Abe 2017]; 0.111 mM for ubiquinol-1 (pH 7.5, temperature not specified in the publication) [Abe 2017]
Variants in Aggregatibacter actinomycetemcomitans: the QPO null mutant shows an oxidative stress phenotype, suggesting that QPO plays a certain role in scavenging endogenously generated reactive oxygen species [Takashima 2008]
Molecular weight in Aggregatibacter actinomycetemcomitans: 53600 Da (SDS-PAGE) [Takashima 2008]
Application in Aggregatibacter actinomycetemcomitans: medicine (QPO is a potential drug target to inhibit the expression of leukotoxin LtxA from Aggregatibacter actinomycetemcomitans for the treatment and prevention of localized aggressive periodontitis) [Takashima 2008]
Names used in Aggregatibacter actinomycetemcomitans: QPO [Takashima 2008]; quinol peroxidase [Takashima 2008]

Protein in Cucumis melo: two different varieties Cucumis melo L. cantalupensis cv. Charentais and Cucumis melo L. inodorus cv. Amarillo. Polyphenol oxidase (PPO) and peroxidase (POD) are extracted from two different varieties of melon [Chisari 2008]
Substrates and products in Cucumis melo: 3,4-dihydroxyphenylacetic acid + H2O2 -> ? + H2O [Chisari 2008]
Inhibitors (-) in Cucumis melo: D-fructose (D-fructose at different concentrations, POD activities are measured at 25°C and pH 7.0 to determine inhibitor effects of sugars on enzymatic activities. POD activities from both cultivars show a decreasing pattern as sugar concentration in the assay medium increased, except in POD extract from Charentais, which maintained its activity in the presence of high D-glucose concentration (up to 5 M)) [Chisari 2008]; D-glucose (D-glucose at different concentrations, POD activities are measured at 25°C and pH 7.0 to determine inhibitor effects of sugars on enzymatic activities. POD activities from both cultivars show a decreasing pattern as sugar concentration in the assay medium increased, except in POD extract from Charentais, which maintained its activity in the presence of high D-glucose concentration (up to 5 M)) [Chisari 2008]
KM in Cucumis melo: 5.05 mM for 3,4-dihydroxyphenylacetic acid (for Cucumis melo L. inodorus cv. Amarillo) [Chisari 2008]; 24 mM for 3,4-dihydroxyphenylacetic acid (for Cucumis melo L. cantalupensis cv. Charentais) [Chisari 2008]
pH optimum in Cucumis melo: 4.5 (optimum pH for POD is 4.5 for both cultivars) [Chisari 2008]
pH range in Cucumis melo: 4-9 (POD activities are determined in a pH range of 4.0-9.0) [Chisari 2008]
Temperature optimum in Cucumis melo: 25 °C (POD maximum activity is found at 25°C in Amarillo) [Chisari 2008]; 45 °C (POD maximum activity is found at 45°C in Charentais) [Chisari 2008]
Temperature range in Cucumis melo: POD activities are assayed at various reaction temperatures as controlled by a circulation water bath. The temperature is varied over the range of 5-80°C (+/-0.1°C) [Chisari 2008]
Stability in Cucumis melo: POD from both cultivars shows higher thermolability compared with PPO, losing more than 90% of relative activity after only 5 min of incubation at 70°C [Chisari 2008]
Application in Cucumis melo: agriculture (quality loss of fruits, oxidoreductase enzyme involved in enzymatic browning, because diphenols may function as reducing substrates in its reaction) [Chisari 2008]
Names used in Cucumis melo: peroxidase [Chisari 2008]; POD [Chisari 2008]

Protein in Helianthus annuus: variant Dorra RM [Jouili 2008]
Substrates and products in Helianthus annuus: coniferyl alcohol + H2O2 -> ? [Jouili 2008]; guaiacol + H2O2 -> tetraguaiacol + H2O [Jouili 2008]; not active on iodoacetic acid [Jouili 2008]
Metals and ions in Helianthus annuus: Cu2+ (peroxidase activity is induced after 5 days of treatment with 0.05 mM Cu2+) [Jouili 2008]
Inhibitors (-) in Helianthus annuus: H2O2 (peroxidase isozyme A1 activity is decreased by 30% already at 20 mM H2O2) [Jouili 2008]
Specific activity in Helianthus annuus: 3.51 µmol/min/mg (crude extract) [Jouili 2008]; 131.7 µmol/min/mg (after 38fold purification) [Jouili 2008]
Source tissue in Helianthus annuus: root [Jouili 2008]
Molecular weight in Helianthus annuus: 47000 Da (SDS-PAGE) [Jouili 2008]
pH optimum in Helianthus annuus: 8 [Jouili 2008]
Temperature optimum in Helianthus annuus: 40 °C [Jouili 2008]
Purification in Helianthus annuus: G25 Sephadex gel filtration, Q-Sepharose column chromatography [Jouili 2008]
Names used in Helianthus annuus: anionic peroxidase A1 [Jouili 2008]; donor: hydrogen peroxide oxidoreductase [Jouili 2008]

Protein in Elais guineensis: studied in [Deepa 2002]
Substrates and products in Elais guineensis: guaiacol + H2O2 -> ? + H2O [Deepa 2002]; indole-3-acetate + 2,4-dichlorophenolindophenol + H2O2 -> ? [Deepa 2002]; pyrogallol + H2O2 -> ? + H2O [Deepa 2002]; reduced 2,2'-azino-bis-(3-ethylbenzthiazole-6-sulfonic acid) + H2O2 -> oxidized 2,2'-azino-bis-(3-ethylbenzthiazole-6-sulfonic acid) + H2O [Deepa 2002]
KM in Elais guineensis: 1.2 mM for pyrogallol [Deepa 2002]; 1.6 mM for 2,2'-azino-bis-(3-ethylbenzthiazole-6-sulfonic acid) [Deepa 2002]; 2 mM for guaiacol [Deepa 2002]
Source tissue in Elais guineensis: fruit [Deepa 2002]
Subunits in Elais guineensis: tetramer (4 * 48000, SDS-PAGE) [Deepa 2002]
Molecular weight in Elais guineensis: 48000 Da (4 * 48000, SDS-PAGE) [Deepa 2002]; 200000 Da (gel filtration) [Deepa 2002]
pH optimum in Elais guineensis: 5 [Deepa 2002]
Purification in Elais guineensis: ammonium sulfate, gel filtration, anion exchange [Deepa 2002]

Protein in Pelargonium graveolens: studied in [Min 2004]
Substrates and products in Pelargonium graveolens: ferulic acid + H2O2 -> ? + H2O [Min 2004]; guaiacol + H2O2 -> ? + H2O [Min 2004]
KM in Pelargonium graveolens: 1.96 mM for guaiacol [Min 2004]; 8.5 mM for H2O2 [Min 2004]
Post-translational modification in Pelargonium graveolens: glycoprotein [Min 2004]
Subunits in Pelargonium graveolens: monomer (1 * 42500, SDS-PAGE) [Min 2004]
Molecular weight in Pelargonium graveolens: 42500 Da (1 * 42500, SDS-PAGE) [Min 2004]; 44000 Da (gel filtration) [Min 2004]
pH optimum in Pelargonium graveolens: 5 (oxidation of guaiacol) [Min 2004]
pI in Pelargonium graveolens: 4 [Min 2004]
Purification in Pelargonium graveolens: ion exchange chromatography, gel filtration [Min 2004]
Names used in Pelargonium graveolens: anionic isoperoxidase [Min 2004]; PA1 [Min 2004]

Protein in Roystonea regia: studied in [Watanabe 2007]
Specific activity in Roystonea regia: the unpurified homogenate has a specific activity of 18.84 units/mg, the 350fold purified enzyme has a specific activity of 6568.22 units/mg [Watanabe 2007]
Source tissue in Roystonea regia: leaf [Watanabe 2007]
Subunits in Roystonea regia: homodimer (2 * 51000, SDS-PAGE) [Watanabe 2007]; homodimer (2 * 45000, gel filtration) [Watanabe 2007]
Molecular weight in Roystonea regia: 45000 Da (2 * 45000, gel filtration) [Watanabe 2007]; 51000 Da (2 * 51000, SDS-PAGE) [Watanabe 2007]; 90000 Da (gel filtration) [Watanabe 2007]; 102000 Da (SDS-PAGE) [Watanabe 2007]
pH stability in Roystonea regia: 4-11 [Watanabe 2007]
Crystal structure in Roystonea regia: hanging drop vapour diffusion method, with 2.6 M ammonium sulfate and 0.1 M MES, at pH 6.5 and 18°C [Watanabe 2007]
Purification in Roystonea regia: ammonium sulfate precipitation, phenyl-Sepharose column chromatography, DEAE-Toyopearl column chromatography, and Superdex 200 gel filtration [Watanabe 2007]
Names used in Roystonea regia: royal palm tree peroxidase (member of the class III peroxidases) [Watanabe 2007]; RPTP [Watanabe 2007]

References:
[Kvaratskhelia 1997] Kvaratskhelia, M.; Winkel, C.; Thorneley, R.N. Purification and characterization of a novel class III peroxidase isoenzyme from tea leaves (1997), Plant Physiol., 114, 1237-1245.
[Mazumdar 1996] Mazumdar, A.; Chatterjee, R.; Adak, S.; Ghosh, A.; Mondal, C.; Banerjee, R.K. Characterization of sheep lacrimal-gland peroxidase and its major physiological electron donor (1996), Biochem. J., 314, 413-419.
[Davila-Vazquez 2005] Davila-Vazquez, G.; Tinoco, R.; Pickard, M.A.; Vazquez-Duhalt, R. Transformation of halogenated pesticides by versatile peroxidase from Bjerkandera adusta (2005), Enzyme Microb. Technol., 36, 223-231.
[Rodriguez 2002] Rodriguez, A.; Pina, D.G.; Yelamos, B.; Castillo Leon, J.J.; Zhadan, G.G.; Villar, E.; Gavilanes, F.; Roig, M.G.; Sakharov, I.Y.; Shnyrov, V.L. Thermal stability of peroxidase from the african oil palm tree Elaeis guineensis (2002), Eur. J. Biochem., 269, 2584-2590.
[Weinberg 2004] Weinberg, M.V.; Jenney, F.E., Jr.; Cui, X.; Adams, M.W.W. Rubrerythrin from the hyperthermophilic archaeon Pyrococcus furiosus is a rubredoxin-dependent, iron-containing peroxidase (2004), J. Bacteriol., 186, 7888-7895.
[Deepa 2002] Deepa, S.S.; Arumughan, C. Oil palm fruit peroxidase: Purification and characterization (2002), J. Food Sci. Technol., 39, 8-13.
[Kamal 2003] Kamal, J.K.; Behere, D.V. Activity, stability and conformational flexibility of seed coat soybean peroxidase (2003), J. Inorg. Biochem., 94, 236-242.
[Min 2004] Min, B.S.; Kim, Y.K.; Ma, C.W.; Jin, E.S.; Lee, T.K.; Lee, J.K.; Lee, Y.B.; Ryoo, K.K.; Lee, M.Y. Purification and characterization of an anionic isoperoxidase from scented-geranium callus (2004), Prep. Biochem. Biotechnol., 34, 253-264.
[Bhatti 2006] Bhatti, H.N.; Najma, A.; Asgher, M.; Hanif, M.A.; Zia, M.A. Purification and thermal characterization of a novel peroxidase from a local chick pea cultivar (2006), Protein Pept. Lett., 13, 799-804.
[Watanabe 2007] Watanabe, L.; Nascimento, A.S.; Zamorano, L.S.; Shnyrov, V.L.; Polikarpov, I. Purification, crystallization and preliminary X-ray diffraction analysis of royal palm tree (Roystonea regia) peroxidase (2007), Acta Crystallogr. Sect. F, 63, 780-783.
[Kamal 2008] Kamal, J.K.; Behere, D.V. Kinetic stabilities of soybean and horseradish peroxidases (2008), Biochem. Eng. J., 38, 110-114.
[Takashima 2008] Takashima, E.; Konishi, K. Characterization of a quinol peroxidase mutant in Aggregatibacter actinomycetemcomitans (2008), FEMS Microbiol. Lett., 286, 66-70.
[Chisari 2008] Chisari, M.; Barbagallo, R.N.; Spagna, G. Characterization and role of polyphenol oxidase and peroxidase in browning of fresh-cut melon (2008), J. Agric. Food Chem., 56, 132-138.
[Costa 2008] Costa, M.M.; Hilliou, F.; Duarte, P.; Pereira, L.G.; Almeida, I.; Leech, M.; Memelink, J.; Barcelo, A.R.; Sottomayor, M. Molecular cloning and characterization of a vacuolar class III peroxidase involved in the metabolism of anticancer alkaloids in Catharanthus roseus (2008), Plant Physiol., 146, 403-417.
[Jouili 2008] Jouili, H.; Bouazizi, H.; Rossignol, M.; Borderies, G.; Jamet, E.; El Ferjani, E. Partial purification and characterization of a copper-induced anionic peroxidase of sunflower roots (2008), Plant Physiol. Biochem., 46, 760-767.
[Cheng 2008] Cheng, G.; Salerno, J.C.; Cao, Z.; Pagano, P.J.; Lambeth, J.D. Identification and characterization of VPO1, a new animal heme-containing peroxidase (2008), Free Radic. Biol. Med., 45, 1682-1694.
[Cosio 2009] Cosio, C.; Dunand, C. Specific functions of individual class III peroxidase genes (2009), J. Exp. Bot., 60, 391-408.
[Violante-Mota 2010] Violante-Mota, F.; Tellechea, E.; Moran, J.F.; Sarath, G.; Arredondo-Peter, R. Analysis of peroxidase activity of rice (Oryza sativa) recombinant hemoglobin 1: Implications for in vivo function of hexacoordinate non-symbiotic hemoglobins in plants (2010), Phytochemistry, 71, 21-26.
[Achar 2017] Achar, R.R.; Venkatesh, B.K.; Vivek, H.K.; Priya, B.S.; Swamy, S.N. Caralluma umbellata peroxidase biochemical characterization and its detoxification potentials in comparison with horseradish peroxidase (2017), Appl. Biochem. Biotechnol., 181, 801-812 .
[Abe 2017] Abe, T.; Kawarai, T.; Takahashi, Y.; Konishi, K. Enzymatic kinetics of the quinol peroxidase of an aggressive periodontopathic bacterium (2017), J. Biochem., 161, 513-520 .
[Nobrega 2017] Nobrega, C.S.; Raposo, M.; Van Driessche, G.; Devreese, B.; Pauleta, S.R. Biochemical characterization of the bacterial peroxidase from the human pathogen Neisseria gonorrhoeae (2017), J. Inorg. Biochem., 171, 108-119 .
[Pandey 2016] Pandey, S.S.; Singh, S.; Babu, C.S.; Shanker, K.; Srivastava, N.K.; Shukla, A.K.; Kalra, A. Fungal endophytes of Catharanthus roseus enhance vindoline content by modulating structural and regulatory genes related to terpenoid indole alkaloid biosynthesis (2016), Sci. Rep., 6, 26583 .
[Lin 2018] Lin, M.I.; Nagata, T.; Katahira, M. High yield production of fungal manganese peroxidases by E. coli through soluble expression, and examination of the activities (2018), Protein Expr. Purif., 145, 45-52 .